TOM1L2: innate immunity interactions
Curated in InnateDB. Organism: Homo sapiens.

- APP interacts with TOM1L2 (physical association). protein array, PMID 21832049